Type: protein
Organism: Homo sapiens

Curated causal relations that act on it:
hsa-miR-361-5p (microRNA) destabilizes [this protein] by post transcriptional regulation.
  Evidence (PMID 26872014; Homo sapiens, Hep-G2 cell): MicroRNA-361-5p Inhibits Cancer Cell Growth by Targeting [this protein] in Hepatocellular Carcinoma

hsa-miR-361-5p (microRNA) represses the expression of [this protein] by post transcriptional regulation.
  Evidence (PMID 26872014; Homo sapiens, Hep-G2 cell): MiR-361-5p inhibits [this protein] expression by targeting its 3'-UTR.

Regulated entity: CXCR6
Identifier: O00574
Protein name: C-X-C chemokine receptor type 6